Category: Glanzmann Thrombasthenia, Type A
Organism: Homo sapiens
Source: DisGeNet, disease

Members (2):
- ITGA2B, ITGB3